LCE3C (Homo sapiens): relations recorded in Comparative Toxicogenomics Database
This database curates links between chemicals and genes. Its gene-to-gene pairs are inferred by rule, often only because both genes are linked to the same chemical, so the cited papers may not show a direct effect.

LCE3C is affected by Arsenic [PMID 32525701]; CGP 52608 [PMID 28238834]; Lactic Acid [PMID 30851411]; aflatoxin B1 [PMID 27153756]; cadmium dichloride [PMID 21457566]; perfluorononanoic acid [PMID 25812627]; perfluorooctanoic acid [PMID 25812627]; sodium arsenite [PMID 29301061].
LCE3C is in a complex with RORA.